# Cyclohexane-1,2-dione
KEGG compound C06105

Properties:
  Formula: C6H8O2
  Exact mass: 112.0524
  Mol weight: 112.13

Reactions:
  2-Hydroxycyclohexan-1-one + NAD+ <=> Cyclohexane-1,2-dione + NADH + H+ (R03278, EC 1.1.1.174)
  Adipate semialdehyde <=> Cyclohexane-1,2-dione + H2O (R05100, EC 3.7.1.11)

Pathways:
  Caprolactam degradation (map00930)
  Microbial metabolism in diverse environments (map01120)

Cross-references:
  CAS: 765-87-7
  PubChem: 8369
  ChEBI: 41674
  PDB-CCD: CXO[PDBj]
  NIKKAJI: J75.392K
